Resveratrol (part 9 of 38)
Homo sapiens, Comparative Toxicogenomics Database, MeSH D000077185

- CTNNB1 protein promotes the reaction [Resveratrol results in increased expression of VEGFA protein] (PMID 20696143)
- lactacystin inhibits the reaction [Resveratrol results in increased degradation of CTNNB1 protein] (PMID 26040106)
- MALAT1 protein affects the reaction [Resveratrol inhibits the reaction [Lithium Chloride affects the localization of CTNNB1 protein]] (PMID 24244343)
- MALAT1 protein inhibits the reaction [Resveratrol affects the localization of CTNNB1 protein] (PMID 24244343)
- Resveratrol inhibits the reaction [Lithium Chloride affects the localization of CTNNB1 protein] (PMID 24244343)
- Resveratrol inhibits the reaction [Lithium Chloride results in increased activity of [TCF4 protein co-treated with CTNNB1 protein]] (PMID 22935447)
- Resveratrol inhibits the reaction [Oxygen deficiency affects the localization of CTNNB1 protein] (PMID 25297617)
- Resveratrol inhibits the reaction [TCF4 protein binds to CTNNB1 protein] (PMID 22935447)
- Resveratrol results in decreased activity of [TCF4 protein co-treated with CTNNB1 protein] (PMID 22935447)
- Resveratrol results in decreased expression of and affects the localization of CTNNB1 protein (PMID 25280562)
- [Resveratrol results in decreased phosphorylation of and results in decreased activity of GSK3B protein] which results in increased phosphorylation of and results in decreased localization of CTNNB1 protein (PMID 20696143)
- [[Resveratrol results in increased activity of SIRT1 protein] promotes the reaction [SIRT1 protein binds to and results in decreased activity of EP300 protein]] which results in decreased acetylation of and results in decreased activity of CTNNB1 protein (PMID 19047049)
- [Resveratrol results in increased activity of SIRT1 protein] which results in decreased expression of CTNNB1 protein (PMID 22245592)
- Resveratrol results in increased localization of and results in increased activity of CTNNB1 protein (PMID 20696143)
- [Resveratrol results in increased localization of and results in increased activity of CTNNB1 protein] which results in increased expression of VEGFA mRNA (PMID 20696143)
- [Resveratrol results in increased phosphorylation of and results in increased activity of GSK3B protein] which results in decreased phosphorylation of and results in increased localization of CTNNB1 protein (PMID 20696143)
- [Plant Extracts co-treated with Resveratrol] results in increased expression of CTNNBL1 mRNA (PMID 23557933)
- [Coumestrol co-treated with Resveratrol] results in decreased expression of CTNND1 mRNA (PMID 19167446)
- [Plant Extracts co-treated with Resveratrol] results in increased expression of CTNND1 mRNA (PMID 23557933)
- [Coumestrol co-treated with Resveratrol] results in decreased expression of CTNND2 mRNA (PMID 19167446)
- [Coumestrol co-treated with Resveratrol] results in increased expression of CTPS1 mRNA (PMID 19167446)
- [Plant Extracts co-treated with Resveratrol] results in increased expression of CTPS1 mRNA (PMID 23557933)
- [Plant Extracts co-treated with Resveratrol] results in increased expression of CTPS2 mRNA (PMID 23557933)
- [Coumestrol co-treated with Resveratrol] results in increased expression of CTR9 mRNA (PMID 19167446)
- [Plant Extracts co-treated with Resveratrol] results in increased expression of CTR9 mRNA (PMID 23557933)
- [Plant Extracts co-treated with Resveratrol] results in decreased expression of CTRB1 mRNA (PMID 23557933)
- [Plant Extracts co-treated with Resveratrol] results in decreased expression of CTRB2 mRNA (PMID 23557933)
- CTSD protein affects the reaction [Resveratrol affects the localization of CYCS protein] (PMID 17116725)
- CTSD protein affects the susceptibility to Resveratrol (PMID 17116725)
- ESR1 protein affects the reaction [Resveratrol affects the secretion of CTSD protein] (PMID 16393696)
- Resveratrol results in increased expression of and results in increased metabolism of and affects the localization of CTSD protein (PMID 17116725)
- [Resveratrol results in increased expression of IGF2 protein] which results in increased secretion of CTSD protein (PMID 16393696)
- [Coumestrol co-treated with Resveratrol] results in decreased expression of CTSH mRNA (PMID 19167446)
- [Coumestrol co-treated with Resveratrol] results in increased expression of CTSV mRNA (PMID 19167446)
- [Plant Extracts co-treated with Resveratrol] results in decreased expression of CTSW mRNA (PMID 23557933)
- [Plant Extracts co-treated with Resveratrol] results in decreased expression of CTTNBP2 mRNA (PMID 23557933)
- [Coumestrol co-treated with Resveratrol] results in decreased expression of CTTNBP2NL mRNA (PMID 19167446)
- [Plant Extracts co-treated with Resveratrol] results in increased expression of CUL1 mRNA (PMID 23557933)
- [Plant Extracts co-treated with Resveratrol] results in increased expression of CUL3 mRNA (PMID 23557933)
- [Plant Extracts co-treated with Resveratrol] results in increased expression of CUL4A mRNA (PMID 23557933)
- [Plant Extracts co-treated with Resveratrol] results in increased expression of CUL5 mRNA (PMID 23557933)
- [Plant Extracts co-treated with Resveratrol] results in increased expression of CWC25 mRNA (PMID 23557933)
- [Plant Extracts co-treated with Resveratrol] results in increased expression of CWF19L1 mRNA (PMID 23557933)
- [Plant Extracts co-treated with Resveratrol] results in increased expression of CWF19L2 mRNA (PMID 23557933)
- [Plant Extracts co-treated with Resveratrol] results in decreased expression of CX3CL1 mRNA (PMID 23557933)
- Resveratrol inhibits the reaction [TNF protein results in increased expression of CX3CL1 mRNA] (PMID 16614140)
- Resveratrol inhibits the reaction [TNF protein results in increased expression of CX3CL1 protein] (PMID 16614140)
- Resveratrol inhibits the reaction [PD168393 results in increased expression of CXCL10 mRNA] (PMID 21967610)
- Resveratrol inhibits the reaction [PD168393 results in increased secretion of CXCL10 protein] (PMID 21967610)
- Resveratrol inhibits the reaction [[TNF protein co-treated with IFNG protein] results in increased secretion of CXCL10 protein] (PMID 21756928)
- Resveratrol inhibits the reaction [TNF protein results in increased secretion of CXCL10 protein] (PMID 26066604)
- [Coumestrol co-treated with Resveratrol] results in increased expression of CXCL12 mRNA (PMID 19167446)
- [Plant Extracts co-treated with Resveratrol] results in decreased expression of CXCL12 mRNA (PMID 23557933)
- Resveratrol inhibits the reaction [CXCL12 protein affects the localization of Calcium] (PMID 16212921)
- Resveratrol inhibits the reaction [CXCL12 protein results in increased secretion of VEGFA protein] (PMID 25815440)
- [Plant Extracts co-treated with Resveratrol] results in decreased expression of CXCL2 mRNA (PMID 23557933)
- [Plant Extracts co-treated with Resveratrol] results in decreased expression of CXCL6 mRNA (PMID 23557933)
- 6-formylindolo(3,2-b)carbazole promotes the reaction [Resveratrol results in increased expression of CXCL8 mRNA] (PMID 22762504)
- 6-formylindolo(3,2-b)carbazole promotes the reaction [Resveratrol results in increased expression of CXCL8 protein] (PMID 22762504)
- Dexamethasone inhibits the reaction [Resveratrol results in increased expression of CXCL8 mRNA] (PMID 12765200)
- KHSRP protein promotes the reaction [Resveratrol inhibits the reaction [[IFNG protein co-treated with IL1B protein co-treated with TNF protein] results in increased expression of CXCL8 mRNA]] (PMID 25352548)
- KHSRP protein promotes the reaction [Resveratrol results in decreased stability of CXCL8 mRNA] (PMID 25352548)
- PD168393 inhibits the reaction [Resveratrol results in increased expression of CXCL8] (PMID 23527233)
- [Plant Extracts co-treated with Resveratrol] results in decreased expression of CXCL8 mRNA (PMID 23557933)
- Resveratrol analog inhibits the reaction [Lipopolysaccharides results in increased secretion of CXCL8 protein] (PMID 26335192)
- [Resveratrol co-treated with TGFA protein] results in increased expression of CXCL8 mRNA (PMID 21756928)
- Resveratrol inhibits the reaction [7-ketocholesterol results in increased expression of CXCL8 protein] (PMID 24895526)
- Resveratrol inhibits the reaction [[Antimycin A co-treated with IL1B protein] results in increased expression of CXCL8 protein] (PMID 22549761)
- Resveratrol inhibits the reaction [Calcimycin results in increased expression of and results in increased secretion of CXCL8 protein] (PMID 19416633)
- Resveratrol inhibits the reaction [CXCL8 protein affects the localization of Calcium] (PMID 16212921)
- Resveratrol inhibits the reaction [Glucose results in increased expression of CXCL8 protein] (PMID 20578705)
- Resveratrol inhibits the reaction [[IFNG protein co-treated with IL1B protein co-treated with TNF protein] results in increased expression of CXCL8 mRNA] (PMID 25352548)
- Resveratrol inhibits the reaction [[IL1B protein co-treated with Oligomycins] results in increased expression of CXCL8 protein] (PMID 24609059)
- Resveratrol inhibits the reaction [IL1B protein results in increased expression of CXCL8 mRNA] (PMID 20531350)
- Resveratrol inhibits the reaction [IL1B protein results in increased secretion of CXCL8 protein] (PMID 15180920, 20531350)
- Resveratrol inhibits the reaction [Linoleic Acids, Conjugated results in increased expression of CXCL8 mRNA] (PMID 18776171)
- Resveratrol inhibits the reaction [lipopolysaccharide, E coli O55-B5 results in increased expression of CXCL8 mRNA] (PMID 21756928)
- Resveratrol inhibits the reaction [[Lipopolysaccharides co-treated with IFNG protein] results in increased expression of CXCL8 mRNA] (PMID 15779068)
- Resveratrol inhibits the reaction [[Lipopolysaccharides co-treated with IFNG protein] results in increased expression of CXCL8 protein] (PMID 15779068)
- Resveratrol inhibits the reaction [[Lipopolysaccharides co-treated with Nicotine] results in increased expression of CXCL8 mRNA] (PMID 23199342)
- Resveratrol inhibits the reaction [[Lipopolysaccharides co-treated with Nicotine] results in increased secretion of CXCL8 protein] (PMID 23199342)
- Resveratrol inhibits the reaction [Lipopolysaccharides results in increased expression of CXCL8 mRNA] (PMID 20844277, 21371465)
- Resveratrol inhibits the reaction [Lipopolysaccharides results in increased expression of CXCL8 protein] (PMID 19938227)
- Resveratrol inhibits the reaction [Lipopolysaccharides results in increased secretion of CXCL8 protein] (PMID 20844277)
- Resveratrol inhibits the reaction [lipoteichoic acid results in increased secretion of CXCL8 protein] (PMID 23981542)
- Resveratrol inhibits the reaction [[nickel chloride results in increased abundance of Nickel] which results in increased expression of CXCL8 mRNA] (PMID 31943712)
- Resveratrol inhibits the reaction [[Oligomycins co-treated with IL1B protein] results in increased expression of CXCL8 protein] (PMID 22549761)
- Resveratrol inhibits the reaction [Oxygen deficiency results in increased expression of CXCL8 mRNA] (PMID 23452621)
- Resveratrol inhibits the reaction [Particulate Matter results in increased secretion of CXCL8 protein] (PMID 29781141)
- Resveratrol inhibits the reaction [[Tetradecanoylphorbol Acetate co-treated with Calcimycin] results in increased expression of and results in increased secretion of CXCL8 protein] (PMID 19416633)
- Resveratrol inhibits the reaction [[Tetradecanoylphorbol Acetate co-treated with Calcimycin] results in increased expression of CXCL8 mRNA] (PMID 19416633)
- Resveratrol inhibits the reaction [Tetradecanoylphorbol Acetate results in increased expression of and results in increased secretion of CXCL8 protein] (PMID 12765200)
- Resveratrol inhibits the reaction [TNF protein results in increased secretion of CXCL8 protein] (PMID 20801891, 26066604)
- Resveratrol promotes the reaction [IL1B protein results in increased secretion of CXCL8 protein] (PMID 18377686)
- Resveratrol promotes the reaction [KHSRP protein binds to and results in decreased stability of CXCL8 mRNA] (PMID 25352548)
- Resveratrol promotes the reaction [Lipopolysaccharides results in increased secretion of CXCL8 protein] (PMID 26335192)
- Resveratrol promotes the reaction [[TNF protein co-treated with IFNG protein] results in increased secretion of CXCL8 protein] (PMID 21756928)
- Resveratrol results in decreased expression of and results in decreased secretion of CXCL8 protein (PMID 20463039)
- [Resveratrol results in increased activity of SIRT1 protein] which results in decreased expression of CXCL8 mRNA (PMID 24894820)
- SIRT1 protein promotes the reaction [Resveratrol inhibits the reaction [Lipopolysaccharides results in increased secretion of CXCL8 protein]] (PMID 20844277)
- SIRT1 protein promotes the reaction [Resveratrol results in decreased expression of and results in decreased secretion of CXCL8 protein] (PMID 20463039)
- [Plant Extracts co-treated with Resveratrol] results in decreased expression of CXCR3 mRNA (PMID 23557933)
- Resveratrol inhibits the reaction [cobaltous chloride results in increased expression of CXCR4 protein] (PMID 25815440)
- SIRT1 protein inhibits the reaction [Resveratrol results in decreased expression of CXCR4 protein] (PMID 26959057)
- [Plant Extracts co-treated with Resveratrol] results in increased expression of CYB5B mRNA (PMID 23557933)
- [Coumestrol co-treated with Resveratrol] results in decreased expression of CYB5R1 mRNA (PMID 19167446)
- [Plant Extracts co-treated with Resveratrol] results in increased expression of CYB5RL mRNA (PMID 23557933)
- Resveratrol inhibits the reaction [Oxalic Acid results in increased expression of CYBA mRNA] (PMID 24145091)
- [Plant Extracts co-treated with Resveratrol] results in increased expression of CYBB mRNA (PMID 23557933)
- PRKN gene mutant form promotes the reaction [Resveratrol results in increased expression of CYCS mRNA] (PMID 24582596)
- [Resveratrol co-treated with Paclitaxel] affects the localization of CYCS protein (PMID 14749477)
- Resveratrol inhibits the reaction [MFGE8 protein affects the localization of CYCS protein] (PMID 21505870)
- [Plant Extracts co-treated with Resveratrol] results in increased expression of CYFIP1 mRNA (PMID 23557933)
- [Plant Extracts co-treated with Resveratrol] results in decreased expression of CYLC1 mRNA (PMID 23557933)
- [Plant Extracts co-treated with Resveratrol] results in increased expression of CYORF15A mRNA (PMID 23557933)
- SIRT3 protein affects the reaction [Resveratrol results in decreased acetylation of CYP11A1 protein] (PMID 22585829)
- SIRT3 protein affects the reaction [Resveratrol results in increased expression of CYP11A1 protein] (PMID 22585829)
- SIRT5 protein affects the reaction [Resveratrol results in decreased acetylation of CYP11A1 protein] (PMID 22585829)
- SIRT5 protein affects the reaction [Resveratrol results in increased expression of CYP11A1 protein] (PMID 22585829)
- [Plant Extracts co-treated with Resveratrol] results in decreased expression of CYP17A1 mRNA (PMID 23557933)
- Resveratrol inhibits the reaction [Dinoprostone results in increased expression of CYP19A1 protein] (PMID 30409902)
- Resveratrol inhibits the reaction [Estradiol promotes the reaction [ESR1 results in increased expression of CYP19A1 mRNA alternative form]] (PMID 18462857)
- Resveratrol inhibits the reaction [Estradiol promotes the reaction [ESR1 results in increased expression of CYP19A1 protein]] (PMID 18462857)
- Resveratrol inhibits the reaction [Estradiol results in increased expression of CYP19A1 mRNA alternative form] (PMID 18462857)
- Resveratrol inhibits the reaction [Estradiol results in increased expression of CYP19A1 protein] (PMID 18462857)
- Resveratrol inhibits the reaction [MAPK3 results in increased expression of CYP19A1 protein] (PMID 18462857)
- alpha-naphthoflavone inhibits the reaction [Resveratrol results in increased expression of CYP1A1 protein] (PMID 15893423)
- beta-Naphthoflavone promotes the reaction [Resveratrol results in increased expression of CYP1A1 protein] (PMID 15893423)
- CYP1A1 protein affects the metabolism of Resveratrol (PMID 15276085)
- [Plant Extracts co-treated with Resveratrol] results in decreased expression of CYP1A1 mRNA (PMID 23557933)
- Resveratrol inhibits the reaction [2-tert-butylhydroquinone results in increased activity of CYP1A1 protein] (PMID 16581943)
- Resveratrol inhibits the reaction [2-tert-butylhydroquinone results in increased expression of CYP1A1 mRNA] (PMID 16581943)
- Resveratrol inhibits the reaction [6-formylindolo(3,2-b)carbazole results in increased activity of CYP1A1 protein] (PMID 22867086)
- Resveratrol inhibits the reaction [9,10-Dimethyl-1,2-benzanthracene results in increased expression of CYP1A1 mRNA] (PMID 10496959)
- Resveratrol inhibits the reaction [Benzo(a)pyrene results in increased activity of CYP1A1 protein] (PMID 22037238)
- Resveratrol inhibits the reaction [Benzo(a)pyrene results in increased expression of and results in increased activity of CYP1A1 protein] (PMID 16484233)
- Resveratrol inhibits the reaction [Benzo(a)pyrene results in increased expression of CYP1A1 mRNA] (PMID 10496959, 11279601, 15162144)
- Resveratrol inhibits the reaction [beta-Naphthoflavone results in increased expression of CYP1A1 mRNA] (PMID 29274324)
- Resveratrol inhibits the reaction [cryptotanshinone results in increased expression of CYP1A1 mRNA] (PMID 21262253)
- Resveratrol inhibits the reaction [CYP1A1 protein affects the chemical synthesis of 2-hydroxyestradiol] (PMID 15142886)
- Resveratrol inhibits the reaction [CYP1A1 protein affects the metabolism of Estradiol] (PMID 15142886)
- Resveratrol inhibits the reaction [dihydrotanshinone I results in increased expression of CYP1A1 mRNA] (PMID 21262253)
- Resveratrol inhibits the reaction [harman results in increased activity of CYP1A1 protein] (PMID 20732341)
- Resveratrol inhibits the reaction [lead nitrate results in increased expression of CYP1A1 mRNA] (PMID 31682781)
- Resveratrol inhibits the reaction [oltipraz results in increased expression of CYP1A1 mRNA] (PMID 11959854)
- Resveratrol inhibits the reaction [Particulate Matter results in increased expression of CYP1A1 mRNA] (PMID 21652769)
- Resveratrol inhibits the reaction [pyrazolanthrone results in increased expression of CYP1A1 mRNA] (PMID 17959153)
- Resveratrol inhibits the reaction [T-2 Toxin results in increased expression of CYP1A1 mRNA] (PMID 21453744)
- Resveratrol inhibits the reaction [tanshinone results in increased expression of CYP1A1 mRNA] (PMID 21262253)
- Resveratrol inhibits the reaction [Tetrachlorodibenzodioxin promotes the reaction [ESR1 protein binds to CYP1A1 enhancer]] (PMID 20846786)
- Resveratrol inhibits the reaction [Tetrachlorodibenzodioxin results in increased activity of CYP1A1 protein] (PMID 11597580, 15142886, 20732341)
- Resveratrol inhibits the reaction [Tetrachlorodibenzodioxin results in increased expression of CYP1A1 mRNA] (PMID 11279601, 11368516, 11597580)
- Resveratrol inhibits the reaction [Tetrachlorodibenzodioxin results in increased expression of CYP1A1 protein] (PMID 10496962, 16985168)
- Resveratrol promotes the reaction [6-formylindolo(3,2-b)carbazole results in increased expression of CYP1A1 mRNA] (PMID 22762504, 22867086)
- CYP1A2 protein affects the metabolism of Resveratrol (PMID 15276085)
- Imipramine inhibits the reaction [Resveratrol results in decreased activity of CYP1A2 protein] (PMID 11714871)
- NADP promotes the reaction [Resveratrol results in decreased activity of CYP1A2 protein] (PMID 11714871)
- [Plant Extracts co-treated with Resveratrol] results in decreased expression of CYP1A2 mRNA (PMID 23557933)
- Resveratrol inhibits the reaction [Benzo(a)pyrene results in increased expression of CYP1A2 mRNA] (PMID 10496959)
- Resveratrol inhibits the reaction [cryptotanshinone results in increased expression of CYP1A2 mRNA] (PMID 21262253)
- Resveratrol inhibits the reaction [CYP1A2 protein results in increased oxidation of 3,3'-diindolylmethane] (PMID 16544949)
- Resveratrol inhibits the reaction [dihydrotanshinone I results in increased expression of CYP1A2 mRNA] (PMID 21262253)
- Resveratrol inhibits the reaction [pyrazolanthrone results in increased expression of CYP1A2 mRNA] (PMID 17959153)
- Resveratrol inhibits the reaction [tanshinone results in increased expression of CYP1A2 mRNA] (PMID 21262253)
- Resveratrol inhibits the reaction [Tetrachlorodibenzodioxin results in increased expression of CYP1A2 mRNA] (PMID 19376845, 29209748)
- Resveratrol promotes the reaction [CYP1A2 protein results in increased metabolism of Caffeine] (PMID 20716633)
- [Coumestrol co-treated with Resveratrol] results in increased expression of CYP1B1 mRNA (PMID 19167446)
- CYP1B1 protein affects the metabolism of Resveratrol (PMID 15276085)
- Resveratrol binds to and results in decreased activity of CYP1B1 protein (PMID 19563207)
- Resveratrol inhibits the reaction [Arsenic Trioxide results in decreased expression of CYP1B1 protein] (PMID 29876539)
- Resveratrol inhibits the reaction [Benzo(a)pyrene results in increased activity of CYP1B1 protein] (PMID 16484233)
- Resveratrol inhibits the reaction [Benzo(a)pyrene results in increased expression of CYP1B1 mRNA] (PMID 11279601, 15162144)
- Resveratrol inhibits the reaction [CYP1B1 protein affects the chemical synthesis of 4-hydroxyestradiol] (PMID 15142886)
- Resveratrol inhibits the reaction [CYP1B1 protein affects the metabolism of Estradiol] (PMID 15142886)
- Resveratrol inhibits the reaction [Tetrachlorodibenzodioxin promotes the reaction [ESR1 protein binds to CYP1B1 enhancer]] (PMID 20846786)
- Resveratrol inhibits the reaction [Tetrachlorodibenzodioxin results in increased activity of CYP1B1 protein] (PMID 15142886)
- Resveratrol inhibits the reaction [Tetrachlorodibenzodioxin results in increased expression of CYP1B1 mRNA] (PMID 11279601, 15142886, 19376845)
- Resveratrol inhibits the reaction [Tetrachlorodibenzodioxin results in increased expression of CYP1B1 protein] (PMID 19138946)
- [Plant Extracts co-treated with Resveratrol] results in decreased expression of CYP21A2 mRNA (PMID 23557933)
- [Plant Extracts co-treated with Resveratrol] results in decreased expression of CYP26A1 mRNA (PMID 23557933)
- 2-chloro-5-nitrobenzanilide inhibits the reaction [Resveratrol results in increased expression of CYP27A1 mRNA] (PMID 23041272)
- 2-chloro-5-nitrobenzanilide inhibits the reaction [Resveratrol results in increased expression of CYP27A1 protein] (PMID 23041272)
- PPARG protein promotes the reaction [Resveratrol results in increased expression of CYP27A1 mRNA] (PMID 23041272)
- PPARG protein promotes the reaction [Resveratrol results in increased expression of CYP27A1 protein] (PMID 23041272)
- ZM 241385 inhibits the reaction [Resveratrol results in increased expression of CYP27A1 protein] (PMID 23041272)
- [Plant Extracts co-treated with Resveratrol] results in decreased expression of CYP2A13 mRNA (PMID 23557933)
- [Plant Extracts co-treated with Resveratrol] results in decreased expression of CYP2C18 mRNA (PMID 23557933)
- Resveratrol inhibits the reaction [CYP2C19 protein results in increased metabolism of Mephenytoin] (PMID 12569440)
- [Plant Extracts co-treated with Resveratrol] results in decreased expression of CYP2C9 mRNA (PMID 23557933)
- Resveratrol inhibits the reaction [CYP2C9 protein results in increased metabolism of Losartan] (PMID 20716633)
- Resveratrol inhibits the reaction [CYP2D6 protein results in increased metabolism of Dextromethorphan] (PMID 20716633)
- [Plant Extracts co-treated with Resveratrol] results in increased expression of CYP2R1 mRNA (PMID 23557933)
- Resveratrol inhibits the reaction [CYP3A4 protein results in increased metabolism of Buspirone] (PMID 20716633)
- Resveratrol inhibits the reaction [CYP3A4 protein results in increased metabolism of Testosterone] (PMID 12569440)
- [Resveratrol results in increased activity of NR1I2 protein] which results in increased expression of CYP3A4 mRNA (PMID 21524698)
- [Plant Extracts co-treated with Resveratrol] results in decreased expression of CYP4B1 mRNA (PMID 23557933)
- dorsomorphin inhibits the reaction [Resveratrol results in increased expression of CYP4F2 mRNA] (PMID 21205922)
- splitomicin inhibits the reaction [Resveratrol results in increased expression of CYP4F2 mRNA] (PMID 21205922)
- [Plant Extracts co-treated with Resveratrol] results in increased expression of CYP51A1 mRNA (PMID 23557933)
- [Plant Extracts co-treated with Resveratrol] results in increased expression of CYREN mRNA (PMID 23557933)
- [Plant Extracts co-treated with Resveratrol] results in increased expression of CYSLTR2 mRNA (PMID 23557933)
- [Plant Extracts co-treated with Resveratrol] results in decreased expression of CYSRT1 mRNA (PMID 23557933)
- [Plant Extracts co-treated with Resveratrol] results in increased expression of CZIB mRNA (PMID 23557933)
- [Plant Extracts co-treated with Resveratrol] results in decreased expression of DAB1 mRNA (PMID 23557933)
- [Plant Extracts co-treated with Resveratrol] results in increased expression of DAB1 mRNA (PMID 23557933)
- [Plant Extracts co-treated with Resveratrol] results in decreased expression of DACT2 mRNA (PMID 23557933)
- [Plant Extracts co-treated with Resveratrol] results in decreased expression of DACT3 mRNA (PMID 23557933)
- [Plant Extracts co-treated with Resveratrol] results in decreased expression of DAO mRNA (PMID 23557933)
- [Plant Extracts co-treated with Resveratrol] results in decreased expression of DAPL1 mRNA (PMID 23557933)
- [Plant Extracts co-treated with Resveratrol] results in increased expression of DARS1 mRNA (PMID 23557933)
- Resveratrol promotes the reaction [PML protein binds to DAXX protein] (PMID 19631782)
- [Coumestrol co-treated with Resveratrol] results in increased expression of DBF4 mRNA (PMID 19167446)
- [Plant Extracts co-treated with Resveratrol] results in decreased expression of DBF4B mRNA (PMID 23557933)
- [Plant Extracts co-treated with Resveratrol] results in decreased expression of DBH mRNA (PMID 23557933)
- [Coumestrol co-treated with Resveratrol] results in decreased expression of DBN1 mRNA (PMID 19167446)
- [Plant Extracts co-treated with Resveratrol] results in increased expression of DBR1 mRNA (PMID 23557933)
- [Plant Extracts co-treated with Resveratrol] results in decreased expression of DCAF12L1 mRNA (PMID 23557933)
- [Coumestrol co-treated with Resveratrol] results in decreased expression of DCAF4 mRNA (PMID 19167446)
- [Plant Extracts co-treated with Resveratrol] results in decreased expression of DCD mRNA (PMID 23557933)
- [Coumestrol co-treated with Resveratrol] results in increased expression of DCK mRNA (PMID 19167446)
- [Coumestrol co-treated with Resveratrol] results in decreased expression of DCLK1 mRNA (PMID 19167446)
- [Plant Extracts co-treated with Resveratrol] results in decreased expression of DCLK1 mRNA (PMID 23557933)
- [Coumestrol co-treated with Resveratrol] results in increased expression of DCLRE1A mRNA (PMID 19167446)
- [Coumestrol co-treated with Resveratrol] results in increased expression of DCLRE1B mRNA (PMID 19167446)
- [Plant Extracts co-treated with Resveratrol] results in increased expression of DCP2 mRNA (PMID 23557933)
- [Plant Extracts co-treated with Resveratrol] results in increased expression of DCPH1 mRNA (PMID 23557933)
- [Plant Extracts co-treated with Resveratrol] results in decreased expression of DCST1 mRNA (PMID 23557933)
- [Plant Extracts co-treated with Resveratrol] results in increased expression of DCTN4 mRNA (PMID 23557933)
- [Plant Extracts co-treated with Resveratrol] results in increased expression of DCUN1D2 mRNA (PMID 23557933)
- [Plant Extracts co-treated with Resveratrol] results in increased expression of DCUN1D3 mRNA (PMID 23557933)
- [Plant Extracts co-treated with Resveratrol] results in increased expression of DCUN1D5 mRNA (PMID 23557933)
- [Plant Extracts co-treated with Resveratrol] results in decreased expression of DCXR mRNA (PMID 23557933)
- [Plant Extracts co-treated with Resveratrol] results in decreased expression of DDA1 mRNA (PMID 23557933)
- [Coumestrol co-treated with Resveratrol] results in decreased expression of DDAH2 mRNA (PMID 19167446)
- [Coumestrol co-treated with Resveratrol] results in increased expression of DDB2 mRNA (PMID 19167446)
- [Plant Extracts co-treated with Resveratrol] results in increased expression of DDB2 mRNA (PMID 23557933)
- [Plant Extracts co-treated with Resveratrol] results in increased expression of DDHD1 mRNA (PMID 23557933)
- [Coumestrol co-treated with Resveratrol] results in increased expression of DDIAS mRNA (PMID 19167446)
- Acetylcysteine inhibits the reaction [Arsenic Trioxide promotes the reaction [Resveratrol results in increased expression of DDIT3 protein]] (PMID 26772155)
- Acetylcysteine inhibits the reaction [Resveratrol promotes the reaction [Arsenic Trioxide results in increased expression of DDIT3 protein]] (PMID 26772155)
- Acetylcysteine inhibits the reaction [Resveratrol results in increased expression of DDIT3 protein] (PMID 26772155)
- Arsenic Trioxide promotes the reaction [Resveratrol results in increased expression of DDIT3 protein] (PMID 26772155)
- Cycloserine inhibits the reaction [Resveratrol results in increased expression of DDIT3 protein] (PMID 24264887)
- DDIT3 protein affects the susceptibility to Resveratrol (PMID 17049495)
- pyrazolanthrone inhibits the reaction [Resveratrol results in increased expression of DDIT3 mRNA] (PMID 17049495)
- pyrazolanthrone inhibits the reaction [Resveratrol results in increased expression of DDIT3 protein] (PMID 17049495)
- Resveratrol inhibits the reaction [Ethanol results in increased expression of DDIT3 protein] (PMID 24224909)
- Resveratrol promotes the reaction [Arsenic Trioxide results in increased expression of DDIT3 protein] (PMID 26772155)
- Resveratrol promotes the reaction [SP1 protein binds to DDIT3 promoter] (PMID 17049495)
